Selenon mouse PMID:32661288
Organism: Mus musculus
Type: Gene Ontology causal activity model
Gene products: Selenon

Activities:
1. activity of Selenon [direct assay: PMID 32661288]
   occurs in: mitochondrial membrane [PMID 32661288]
2. activity of Selenon [mutant phenotype: PMID 32661288]
   is causally upstream of or within mitochondrion organization [mutant phenotype: PMID 32661288]
3. activity of Selenon [mutant phenotype: PMID 32661288]
   is causally upstream of or within generation of precursor metabolites and energy [mutant phenotype: PMID 32661288]
4. activity of Selenon [mutant phenotype: PMID 32661288]
   is causally upstream of or within mitochondrial calcium ion transmembrane transport [mutant phenotype: PMID 32661288]
5. mitochondrion-endoplasmic reticulum membrane tether activity, enabled by Selenon [mutant phenotype: PMID 32661288]
   part of: calcium ion transmembrane import into cytosol [PMID 32661288]
6. activity of Selenon [mutant phenotype: PMID 32661288]
   is causally upstream of or within ATP metabolic process [mutant phenotype: PMID 32661288]
7. activity of Selenon [mutant phenotype: PMID 32661288]
   is causally upstream of or within oxidative phosphorylation [mutant phenotype: PMID 32661288]